Purine metabolism in an organism that the file does not name
Subsystem of OptFlux repository model iMF721, a genome-scale metabolic model of an organism that the file does not name. It holds 65 reactions and 45 genes.
The model file names no subsystems; reactions are grouped by the subsystem or pathway that their identifiers have in BiGG, VMH, KEGG or MetaCyc, so a group may be only a fragment of its pathway.

- H2O + ADPribose => AMP + ribose-5-phosphate in the cytosol. ADPribose ribophosphohydrolase (EC 3.6.1.13), encoded by PSHAa2591.
- ATP + IDP => ADP + ITP in the cytosol. ATP:nucleoside-diphosphate phosphatransferase (EC 2.7.4.6), encoded by PSHAb0142.
- H2O + ITP => PPi + IMP in the cytosol. Inosine 5'-triphosphate pyrophosphohydrolase (EC 3.6.1.8), encoded by PSHAa0740.
- H2O + NAD + IMP <=> NADH + H+ + XMP in the cytosol. IMP:NAD+ oxidoreductase (EC 1.1.1.205), encoded by PSHAa0648.
- PPi + XMP <=> PRPP + XAN in the cytosol. XMP:pyrophosphate phosphoribosyltransferase (EC 2.4.2.8), encoded by PSHAa0609.
- PPi + L-Glutamate + 5-Phosphoribosylamine <=> H2O + L-Glutamine + PRPP in the cytosol. 5-Phosphoribosylamine:pyrophosphate phosphoribosyltransferase (EC 2.4.2.14), encoded by PSHAa2070.
- H2O + ATP + L-Glutamine + N-Formyl-GAR => ADP + Phosphate + L-Glutamate + H+ + 5'-Phosphoribosylformylglycinamidine in the cytosol. 5'-Phosphoribosylformylglycinamide:L-glutamine amido-ligase (EC 6.3.5.3), encoded by PSHAa2330.
- ATP + 5'-Phosphoribosylformylglycinamidine => ADP + Phosphate + H+ + AIR in the cytosol. 2-(Formamido)-N1-(5-phosphoribosyl)acetamidine cyclo-ligase (EC 6.3.3.1), encoded by PSHAa1947.
- H2O + ATP + L-Glutamine + XMP => PPi + AMP + L-Glutamate + H+ + GMP in the cytosol. Xanthosine-5'-phosphate:L-glutamine amido-ligase (AMP-forming) (EC 6.3.5.2), encoded by PSHAa0649.
- PPi + GMP <=> PRPP + Guanine in the cytosol. GMP:pyrophosphate phosphoribosyltransferase (EC 2.4.2.7), encoded by PSHAa0609.
- PPi + AMP <=> PRPP + Adenine in the cytosol. AMP:pyrophosphate phosphoribosyltransferase (EC 2.4.2.8), encoded by PSHAa1200.
- PPi + IMP <=> PRPP + HYXN in the cytosol. IMP:pyrophosphate phosphoribosyltransferase (EC 2.4.2.8), encoded by PSHAa0609.
- Phosphate + H+ + Deoxyinosine <=> HYXN + deoxyribose-1-phosphate in the cytosol. Deoxyinosine:orthophosphate ribosyltransferase (EC 2.4.2.4), encoded by PSHAb0082.
- Phosphate + H+ + Inosine <=> HYXN + Ribose 1-phosphate in the cytosol. inosine:orthophosphate ribosyltransferase (EC 2.4.2.15), encoded by PSHAb0082.
- Phosphate + H+ + Xanthosine <=> XAN + Ribose 1-phosphate in the cytosol. Xanthosine:orthophosphate ribosyltransferase (EC 2.4.2.-, 2.4.2.1), encoded by PSHAb0082.
- Phosphate + H+ + Adenosine <=> Adenine + Ribose 1-phosphate in the cytosol. Adenosine:orthophosphate ribosyltransferase (EC 2.4.2.1), encoded by PSHAb0082.
- Phosphate + H+ + Deoxyadenosine <=> Adenine + deoxyribose-1-phosphate in the cytosol. Deoxyadenosine:orthophosphate ribosyltransferase (EC 2.4.2.4), encoded by PSHAb0082.
- Phosphate + H+ + Deoxyguanosine <=> Guanine + deoxyribose-1-phosphate in the cytosol. Deoxyguanosine:orthophosphate ribosyltransferase (EC 2.4.2.4), encoded by PSHAb0082.
- Phosphate + H+ + Guanosine <=> Guanine + Ribose 1-phosphate in the cytosol. guanosine:orthophosphate ribosyltransferase (EC 2.4.2.15), encoded by PSHAb0082.
- H2O + GMP => Phosphate + H+ + Guanosine in the cytosol. Guanosine 5'-monophosphate phosphohydrolase (EC 3.1.3.5), encoded by (PSHAb0345) or (PSHAa2167).
- ATP + Guanosine <=> ADP + GMP in the cytosol. ATP:inosine 5'-phosphotransferase (EC 2.7.1.73), encoded by PSHAa2334.
- ATP + GMP <=> ADP + GDP in the cytosol. ATP:(d)GMP phosphotransferase (EC 2.7.4.8), encoded by PSHAa2790.
- H2O + XMP => Phosphate + H+ + Xanthosine in the cytosol. Xanthosine 5'-phosphate phosphohydrolase (EC 3.1.3.5), encoded by (PSHAb0345) or (PSHAa2167).
- GTP + L-Aspartate + IMP => Phosphate + GDP + 2 H+ + Adenylosuccinate in the cytosol. IMP:L-aspartate ligase (GDP-forming) (EC 6.3.4.4), encoded by (PSHAa0275) or (PSHAa1943).
- Adenylosuccinate <=> AMP + Fumarate in the cytosol. N6-(1,2-Dicarboxyethyl)AMP AMP-lyase (EC 4.3.2.2), encoded by PSHAa1692.
- SAICAR <=> Fumarate + AICAR in the cytosol. 1-(5'-Phosphoribosyl)-5-amino-4-(N-succinocarboxamide)-imidazole (EC 4.3.2.2), encoded by PSHAa1692.
- 10-Formyltetrahydrofolate + AICAR <=> Tetrahydrofolate + FAICAR in the cytosol. 10-Formyltetrahydrofolate:5'-phosphoribosyl-5-amino-4- (EC 2.1.2.3), encoded by PSHAa0345.
- 10-Formyltetrahydrofolate + GAR <=> H+ + Tetrahydrofolate + N-Formyl-GAR in the cytosol. 10-Formyltetrahydrofolate:5'-phosphoribosylglycinamide (EC 2.1.2.2), encoded by PSHAa1948.
- H2O + IMP <=> FAICAR in the cytosol. IMP 1,2-hydrolase (decyclizing) (EC 2.1.2.3, 3.5.4.10), encoded by PSHAa0345.
- H2O + IMP => Phosphate + H+ + Inosine in the cytosol. Inosine 5'-monophosphate phosphohydrolase (EC 3.1.3.5), encoded by (PSHAb0345) or (PSHAa2167).
- ATP + Inosine => ADP + IMP in the cytosol. ATP:inosine 5'-phosphotransferase (EC 2.7.1.73), encoded by PSHAa2334.
- H2O + ATP => ADP + Phosphate + H+ in the cytosol. ATP phosphohydrolase (protein-secreting) (EC 3.6.1.3), spontaneous (no gene).
- ATP + AMP => 2 ADP in the cytosol. ATP:AMP phosphotransferase (EC 2.7.4.3), encoded by PSHAa1208.
- H+ + 5'-Phosphoribosyl-4-carboxy-5-aminoimidazole => CO2 + AIR in the cytosol. 1-(5-Phospho-D-ribosyl)-5-amino-4-imidazolecarboxylate carboxy-lyase (EC 4.1.1.21), encoded by PSHAa1573 and PSHAa1572.
- GDP + trdrd <=> H2O + dGDP + trdox in the cytosol. Ribonucleotide reductase: GDP (EC 1.17.4.1), encoded by PSHAa1417 and PSHAa1418.
- ATP + dGMP <=> ADP + dGDP in the cytosol. ATP:(d)GMP phosphotransferase (EC 2.7.4.8), encoded by PSHAa2790.
- ATP + dGDP <=> ADP + dGTP in the cytosol. ATP:nucleoside-diphosphate phosphatransferase (EC 2.7.4.6), encoded by PSHAb0142.
- H2O + dGTP <=> H+ + Deoxyguanosine + Triphosphate in the cytosol. dGTP triphosphohydrolase (EC 3.1.5.1), encoded by PSHAb0109.
- H2O + dGMP <=> Phosphate + H+ + Deoxyguanosine in the cytosol. 2'-Deoxyguanosine 5'-monophosphate phosphohydrolase (EC 3.1.3.5), encoded by (PSHAb0345) or (PSHAa2167).
- H2O + dGTP => PPi + dGMP in the cytosol. 2'-Deoxyguanosine 5'-triphosphate pyrophosphohydrolase (EC 3.6.1.19), encoded by PSHAa0740.
- ADP + trdrd <=> H2O + dADP + trdox in the cytosol. Ribonucleotide reductase: ADP (EC 1.17.4.1), encoded by PSHAa1417 and PSHAa1418.
- ATP + dADP => ADP + dATP in the cytosol. ATP:nucleoside-diphosphate phosphatransferase (EC 2.7.4.6), encoded by PSHAb0142.
- ATP + dAMP <=> ADP + dADP in the cytosol. ATP:AMP phosphotransferase (EC 2.7.4.3), encoded by PSHAa1208.
- ATP => PPi + cAMP in the cytosol. ATP pyrophosphate-lyase (cyclizing) (EC 4.6.1.1), encoded by PSHAa2261.
- ATP + GTP <=> AMP + Guanosine 5'-triphosphate,3'-diphosphate in the cytosol. ATP:GTP 3'-pyrophosphotransferase (EC 2.7.6.5), encoded by PSHAa2793.
- H2O + Guanosine 5'-triphosphate,3'-diphosphate => Phosphate + H+ + Guanosine 3',5'-bis(diphosphate) in the cytosol. Guanosine 3'-diphosphate 5'-triphosphate 5'-phosphohydrolase (EC 3.6.1.11), encoded by PSHAa0115.
- H2O + Guanosine 3',5'-bis(diphosphate) <=> PPi + GDP in the cytosol. Guanosine-3',5'-bis(diphosphate) 3'-pyrophosphohydrolase (EC 3.1.7.2), encoded by PSHAa2793.
- ATP + Glycine + 5-Phosphoribosylamine <=> ADP + Phosphate + H+ + GAR in the cytosol. 5-Phospho-D-ribosylamine:glycine ligase (ADP-forming) (EC 6.3.4.13), encoded by PSHAa0343.
- H2O + dAMP <=> Phosphate + H+ + Deoxyadenosine in the cytosol. 2'-Deoxyadenosine 5'-monophosphate phosphohydrolase (EC 3.1.3.5), encoded by (PSHAb0345) or (PSHAa2167).
- H2O + H+ + Deoxyadenosine <=> NH3 + Deoxyinosine in the cytosol. Deoxyadenosine aminohydrolase (EC 3.5.4.4), encoded by PSHAa0102.
- ATP + L-Aspartate + 5'-Phosphoribosyl-4-carboxy-5-aminoimidazole <=> ADP + Phosphate + 2 H+ + SAICAR in the cytosol. 1-(5-Phosphoribosyl)-5-amino-4-carboxyimidazole:L-aspartate ligase (EC 6.3.2.6), encoded by PSHAa0454.
- H2O + AMP => Phosphate + H+ + Adenosine in the cytosol. Adenosine 5'-monophosphate phosphohydrolase (EC 3.1.3.5), encoded by (PSHAb0345) or (PSHAa2167).
- H2O + H+ + Adenosine => NH3 + Inosine in the cytosol. Adenosine aminohydrolase (EC 3.5.4.4), encoded by PSHAa0102.
- ATP + GDP <=> ADP + GTP in the cytosol. ATP:nucleoside-diphosphate phosphatransferase (EC 2.7.4.6), encoded by PSHAb0142.
- H2O + 2 H+ + Urea => CO2 + 2 NH3 in the cytosol. Urea amidohydrolase (EC 3.5.1.5), encoded by PSHAa1762 and PSHAa1761 and PSHAa1760 and PSHAa1759 and PSHAa1758 and PSHAa1757 and PSHAa1756.
- H2O + dITP => PPi + dIMP in the cytosol. 2'-Deoxyinosine-5'-triphosphate pyrophosphohydrolase (EC 3.6.1.19), encoded by PSHAa0740.
- H2O + GTP => PPi + GMP in the cytosol. Guanosine 5'-triphosphate pyrophosphohydrolase (EC 3.6.1.8), encoded by PSHAa0740.
- H2O + XTP => PPi + XMP in the cytosol. XTP pyrophosphohydrolase (EC 3.6.1.19), encoded by PSHAa0740.
- H2O + 5-Hydroxyisourate <=> 5-Hydroxy-2-oxo-4-ureido-2,5-dihydro-1H-imidazole-5-carboxylate + H+ in the cytosol. 5-Hydroxyisourate amidohydrolase (EC 3.5.2.17), encoded by PSHAa2344.
- H+ + 5-Hydroxy-2-oxo-4-ureido-2,5-dihydro-1H-imidazole-5-carboxylate => CO2 + (R)-Allantoin in the cytosol. rxn04457, spontaneous (no gene).
- H+ + 5-Hydroxy-2-oxo-4-ureido-2,5-dihydro-1H-imidazole-5-carboxylate => CO2 + Allantoin in the cytosol. rxn04456 (EC 4.1.1.-), spontaneous (no gene).
- ATP + Sulfate + H+ => PPi + APS in the cytosol. ATP:sulfate adenylyltransferase (EC 2.7.7.4), encoded by PSHAa0212 and PSHAa0211.
- ATP + APS <=> ADP + 3-phosphoadenylylsulfate in the cytosol. ATP:adenylylsulfate 3'-phosphotransferase (EC 2.7.1.25), encoded by PSHAa0209.
- ATP + APS <=> Sulfate + H+ + AppppA in the cytosol. APS:ATP adenylyltransferase (EC 2.7.7.53), encoded by GapFill.
- H2O + AppppA => 2 ADP in the cytosol. P1,P4-Bis(5'-nucleosyl)-tetraphosphate nucleotidebisphosphohydrolase (EC 3.6.1.41), encoded by PSHAa2637.